ligustilide
Homo sapiens, Comparative Toxicogenomics Database, MeSH C027820

Ligustilide results in increased expression of protein:
- BAX, CCNB1, CCND1, CDKN1A, CYCS (PMID 31765699)
- HMOX1 (PMID 30243965)
- KL (PMID 23973442)

Ligustilide results in increased expression of mRNA:
- HMOX1, NQO1, UGT1A1 (PMID 30243965)
- BAX (PMID 31765699)
- CYP1A1 (PMID 29191726)
- KL (PMID 23973442)

Ligustilide results in decreased phosphorylation of protein:
- AKT1, FOXO1, IGF1R, IRS1 (PMID 23973442)

Ligustilide results in increased activity of protein:
- AHR (PMID 29191726)
- CASP3 (PMID 30243965)
- NR1I2 (PMID 21524698)

Ligustilide results in increased cleavage of protein:
- CASP3, CASP9 (PMID 31765699)

Ligustilide results in decreased expression of mRNA:
- BCL2 (PMID 31765699)

Ligustilide results in decreased expression of protein:
- BCL2 (PMID 31765699)

Ligustilide results in increased methylation of promoter:
- NFE2L2 (PMID 30243965)

Interactions in context:
- [butylidenephthalide co-treated with ligustilide] inhibits the reaction [Tetrachlorodibenzodioxin results in increased activity of AHR protein] (PMID 29191726)
- ligustilide inhibits the reaction [Tetrachlorodibenzodioxin results in increased activity of AHR protein] (PMID 29191726)
- ligustilide inhibits the reaction [Tetrachlorodibenzodioxin results in increased expression of CYP1A1 mRNA] (PMID 29191726)
- [ligustilide results in increased activity of NR1I2 protein] which results in increased expression of CYP3A4 mRNA (PMID 21524698)
- ligustilide results in increased expression of and affects the localization of NFE2L2 protein (PMID 30243965)
- NFE2L2 protein affects the susceptibility to ligustilide (PMID 30243965)
- ligustilide results in decreased expression of and results in increased phosphorylation of TP53 protein (PMID 31765699)

Effects on cell and tissue processes:
- benzyloxycarbonylvalyl-alanyl-aspartyl fluoromethyl ketone inhibits the reaction [ligustilide results in increased apoptotic process], in Prostate, Cell Line, Tumor (PMID 31765699)
- ethyl 6-(N-(2-chloro-4-fluorophenyl)sulfamoyl)cyclohex-1-ene-1-carboxylate inhibits the reaction [ligustilide results in increased apoptotic process], in Prostate, Cell Line, Tumor (PMID 31765699)
- ligustilide results in increased apoptotic process, in Ovary, Cell Line, Tumor (PMID 30243965)
- ligustilide results in increased apoptotic process, in Prostate, Cell Line, Tumor (PMID 31765699)
- NFE2L2 protein affects the reaction [ligustilide results in increased apoptotic process], in Ovary, Cell Line, Tumor (PMID 30243965)
- ligustilide results in decreased cellular metabolic process, in Prostate, Cell Line, Tumor (PMID 31765699)
- ligustilide affects cell volume homeostasis, in Prostate, Cell Line, Tumor (PMID 31765699)
- TLR4 protein affects the reaction [ligustilide affects cell volume homeostasis], in Prostate, Cell Line, Tumor (PMID 31765699)
- ethyl 6-(N-(2-chloro-4-fluorophenyl)sulfamoyl)cyclohex-1-ene-1-carboxylate inhibits the reaction [[ligustilide results in increased negative regulation of mitotic cell cycle] which results in increased G2/M transition of mitotic cell cycle], in Prostate, Cell Line, Tumor (PMID 31765699)
- [ligustilide results in increased negative regulation of mitotic cell cycle] which results in increased G2/M transition of mitotic cell cycle, in Prostate, Cell Line, Tumor (PMID 31765699)
- ligustilide results in increased negative regulation of mitotic cell cycle, in Prostate, Cell Line, Tumor (PMID 31765699)
- ligustilide results in increased protein oxidation, in Ovary, Cell Line, Tumor (PMID 30243965)
- ligustilide results in increased reactive oxygen species biosynthetic process, in Ovary, Cell Line, Tumor (PMID 30243965)
- ligustilide results in increased reactive oxygen species biosynthetic process, in Ovary, Cell Line, Tumor, Mitochondria (PMID 30243965)
- ligustilide affects regulation of mitochondrial membrane potential, in Ovary, Cell Line, Tumor (PMID 30243965)
